BSCL2: pathway-derived functional interactions
Reactome functional interaction network. Organism: Homo sapiens.

BSCL2 is acted on by [expression control] CEBPB, EP300, HNF4A.